Pathway figure: Schematic diagram showing molecular mechanism of varicocele-induced testicular dysfunction and its prevention by MAS
Paper: The ameliorative effect of monotropein, astragalin, and spiraeoside on oxidative stress, endoplasmic reticulum stress, and mitochondrial signaling pathway in varicocelized rats. Keshab Kumar Karna, et al. BMC Complement Altern Med. 2019;19:333. PMC6880392, F4

Caption: Schematic diagram showing molecular mechanism of varicocele-induced testicular dysfunction and its prevention by MAS. ER: Endoplasmic reticulum; ROS/RNS: Reactive oxygen species/reactive nitrogen species; MDA: Malondialdehyde; SOD: Superoxide dismutase; GPx: Glutathione peroxidase; IL-6: Interleukin-6; TNF-α: Tumor necrosis factor-α; GRP-78: Glucose-regulated protein-78; p-JNK: Phosphorylated c-Jun-N-terminal kinase; p-IRE1α: Phosphorylated Inositol-Requiring Transmembrane Kinase/Endoribonuclease 1α; JNK: C-jun-N-terminal kinase; Bax: BCL 2 associated X protein; Bcl-2: B-cell lymphoma 2; StAR: Steroidogenic acute regulatory protein
